Pathway figure: Scheme of energy metabolism in the cardiomyocytes of a healthy heart and in type 2 diabetes
Paper: Hypothesis: Nutrient Off-Loading and Ectopic Fat Reduction Reverse Insulin Resistance and Improve Cardiovascular Outcomes in Type 2 Diabetes—A Narrative Review. Joseph A. M. J. L. Janssen, et al. Int J Mol Sci. 2026 Mar;27(5). PMC12984968, F6

Caption: Scheme of energy metabolism in the cardiomyocytes of a healthy heart and in type 2 diabetes. (A) In the healthy heart, the rates of glucose and fatty acid uptake by the heart exactly match the rates of substrate utilization. In the healthy state, fatty acids are the major sources of cardiac energy. Most fatty acids undergo rapid oxidation and induce adenosine triphosphate (ATP) production to maintain an adequate cardiac function. Supply and demand of energy-providing substrates is well balanced to meet the energy needs. (B) In type 2 diabetes, the substrate availability is increased, and higher levels of fatty acids are preferentially used by the heart as substrates relative to glucose. The development of cardiac insulin resistance causes an increased reliance of the heart on free fatty acid oxidation as an energy source and a simultaneous decrease in glucose oxidation This results in increased fatty acid uptake and fatty acid oxidation in cardiomyocytes. Increased fatty acid oxidation causes reduced ATP production and work efficiency of the heart, possibly as more oxygen is needed per ATP molecule generated and cardiac energy metabolism is reduced. In addition, when fatty acid uptake by cardiomyocytes exceeds the oxidation of fatty acids, this leads to an increased availability of fatty acids for non-oxidative metabolic pathways with a concomitant increase in fatty acid metabolites such as diacylglycerols (DAGs) and ceramides in the cardiomyocytes. Collectively, these fatty acid metabolites cause defective intracellular signaling, create oxidative stress, activate apoptosis, induce mitochondrial dysfunction, and ultimately lead an abnormal cardiac function
